Gluconeogenesis in Trypanosoma brucei brucei

Class: Carbohydrate biosynthesis

Member: Triosephosphate isomerase, glycosomal, UniProt P04789, EC 5.3.1.1
  D-glyceraldehyde 3-phosphate = dihydroxyacetone phosphate [RHEA:18585]
  Location: Glycosome
Member: Phosphoenolpyruvate carboxykinase (ATP), glycosomal, UniProt P13735, EC 4.1.1.49
  oxaloacetate + ATP = phosphoenolpyruvate + ADP + CO2 [RHEA:18617]
  Location: Glycosome
